UDP-4-deoxy-4-formamido-beta-L-arabinose biosynthesis in Salmonella agona (strain SL483)

Class: Nucleotide-sugar biosynthesis

Sub-pathway: UDP-4-deoxy-4-formamido-beta-L-arabinose from UDP-alpha-D-glucuronate
Step 1 of 3: Bifunctional polymyxin resistance protein ArnA, gene arnA (SeAg_B2435), UniProt B5EZH8, EC 2.1.2.13, 1.1.1.305
  UDP-alpha-D-glucuronate + NAD(+) = UDP-beta-L-threo-pentopyranos-4-ulose + CO2 + NADH [RHEA:24702]
  UDP-4-amino-4-deoxy-beta-L-arabinose + (6R)-10-formyltetrahydrofolate = UDP-4-deoxy-4-formamido-beta-L-arabinose + (6S)-5,6,7,8-tetrahydrofolate + H(+) [RHEA:24706]
  Evidence for the pathway: by sequence model
Step 2 of 3: UDP-4-amino-4-deoxy-L-arabinose--oxoglutarate aminotransferase, gene arnB (SeAg_B2433), UniProt B5EZH6, EC 2.6.1.87
  UDP-4-amino-4-deoxy-beta-L-arabinose + 2-oxoglutarate = UDP-beta-L-threo-pentopyranos-4-ulose + L-glutamate [RHEA:24710]
  Cofactors: pyridoxal 5'-phosphate
  Evidence for the pathway: by sequence model
Step 3 of 3: Bifunctional polymyxin resistance protein ArnA, gene arnA (SeAg_B2435), UniProt B5EZH8, EC 2.1.2.13, 1.1.1.305
  UDP-alpha-D-glucuronate + NAD(+) = UDP-beta-L-threo-pentopyranos-4-ulose + CO2 + NADH [RHEA:24702]
  UDP-4-amino-4-deoxy-beta-L-arabinose + (6R)-10-formyltetrahydrofolate = UDP-4-deoxy-4-formamido-beta-L-arabinose + (6S)-5,6,7,8-tetrahydrofolate + H(+) [RHEA:24706]
  Evidence for the pathway: by sequence model
